A novel computational model of the human ventricular action potential and Ca transient (CellML model, repository ModelEngineering/ExplorerSB)

Publication: PMID 19835882

This CellML model is part of a CellML 1.1 model, this segment contain the 'pace1' stimulus protocol. The units are consistent throughout and it runs in OpenCell to recreate the published results.
ABSTRACT: We have developed a detailed mathematical model for Ca handling and ionic currents in the human ventricular myocyte. Our aims were to: (1) simulate basic excitation-contraction coupling phenomena; (2) use realistic repolarizing K current densities; (3) reach steady-state. The model relies on the framework of the rabbit myocyte model previously developed by our group, with subsarcolemmal and junctional compartments where ion channels sense higher [Ca] vs. bulk cytosol. Ion channels and transporters have been modeled on the basis of the most recent experimental data from human ventricular myocytes. Rapidly and slowly inactivating components of I(to) have been formulated to differentiate between endocardial and epicardial myocytes. Transmural gradients of Ca handling proteins and Na pump were also simulated. The model has been validated against a wide set of experimental data including action potential duration (APD) adaptation and restitution, frequency-dependent increase in Ca transient peak and [Na](i). Interestingly, Na accumulation at fast heart rate is a major determinant of APD shortening, via outward shifts in Na pump and Na-Ca exchange currents. We investigated the effects of blocking K currents on APD and repolarization reserve: I(Ks) block does not affect the former and slightly reduces the latter; I(K1) blockade modestly increases APD and more strongly reduces repolarization reserve; I(Kr) blockers significantly prolong APD, an effect exacerbated as pacing frequency is decreased, in good agreement with experimental results in human myocytes. We conclude that this model provides a useful framework to explore excitation-contraction coupling mechanisms and repolarization abnormalities at the single myocyte level.
The original paper reference is cited below:
A novel computational model of the human ventricular action potential and Ca transient, Eleonora Grandi, Francesco S. Pasqualini, Donald M. Bers, 2010, Journal of Molecular and Cellular Cardiology, volume 48, 112-121. PubMed ID: 19835882

Component Protocol
  I_app = {9.5 if rem(time, 1000) <= 5; otherwise 0}